Argininosuccinate synthase (gene ARGG, UniProt A1AG76, HMDBP12515); also called Citrulline--aspartate ligase

Organism: Escherichia coli APEC O1
EC: 6.3.4.5
Domains: Arginosuc_synth (PF00764)

Reactions:
Adenosine triphosphate + Citrulline + L-Aspartic acid = Adenosine monophosphate + Pyrophosphate + Argininosuccinic acid (experimental data; R01954)

Pathways:
Alanine, aspartate and glutamate metabolism (map00250); Arginine biosynthesis (map00220); Biosynthesis of amino acids (map01230); Biosynthesis of secondary metabolites (map01110); L-arginine biosynthesis

Associated metabolites:
Carbamoyl

Gene Ontology:
Biological process: arginine biosynthetic process
Cellular component: cytoplasm
Molecular function: ATP binding; protein homodimerization activity; argininosuccinate synthase activity

References:
PMID 17293413